ASCC2: pathway-derived functional interactions
Reactome functional interaction network. Organism: Homo sapiens.

ASCC2 is acted on by [expression control] GATA1.
ASCC2 is functionally linked, without direction, to [same complex] ALKBH3, ASCC1, ASCC3.